Arsenic (part 5 of 8)
Mus musculus, Comparative Toxicogenomics Database, MeSH D001151

- Metformin inhibits the reaction [[[sodium arsenate results in increased abundance of Arsenic] which affects amino acid metabolic process] which results in decreased abundance of Glycine], in Plasma (PMID 37759824)
- Metformin inhibits the reaction [[[sodium arsenate results in increased abundance of Arsenic] which affects amino acid metabolic process] which results in decreased abundance of Isoleucine], in Plasma (PMID 37759824)
- Metformin inhibits the reaction [[[sodium arsenate results in increased abundance of Arsenic] which affects amino acid metabolic process] which results in decreased abundance of Leucine], in Plasma (PMID 37759824)
- Metformin inhibits the reaction [[[sodium arsenate results in increased abundance of Arsenic] which affects amino acid metabolic process] which results in decreased abundance of Lysine], in Plasma (PMID 37759824)
- Metformin inhibits the reaction [[[sodium arsenate results in increased abundance of Arsenic] which affects amino acid metabolic process] which results in decreased abundance of Methionine], in Plasma (PMID 37759824)
- Metformin inhibits the reaction [[[sodium arsenate results in increased abundance of Arsenic] which affects amino acid metabolic process] which results in decreased abundance of methionine sulfoxide], in Plasma (PMID 37759824)
- Metformin inhibits the reaction [[[sodium arsenate results in increased abundance of Arsenic] which affects amino acid metabolic process] which results in decreased abundance of Taurine], in Plasma (PMID 37759824)
- Metformin inhibits the reaction [[[sodium arsenate results in increased abundance of Arsenic] which affects amino acid metabolic process] which results in decreased abundance of Threonine], in Plasma (PMID 37759824)
- Resveratrol inhibits the reaction [[[sodium arsenate results in increased abundance of Arsenic] which affects amino acid metabolic process] which results in decreased abundance of Arginine], in Plasma (PMID 37759824)
- Resveratrol inhibits the reaction [[[sodium arsenate results in increased abundance of Arsenic] which affects amino acid metabolic process] which results in decreased abundance of Glycine], in Plasma (PMID 37759824)
- Resveratrol inhibits the reaction [[[sodium arsenate results in increased abundance of Arsenic] which affects amino acid metabolic process] which results in decreased abundance of Isoleucine], in Plasma (PMID 37759824)
- Resveratrol inhibits the reaction [[[sodium arsenate results in increased abundance of Arsenic] which affects amino acid metabolic process] which results in decreased abundance of Leucine], in Plasma (PMID 37759824)
- Resveratrol inhibits the reaction [[[sodium arsenate results in increased abundance of Arsenic] which affects amino acid metabolic process] which results in decreased abundance of Lysine], in Plasma (PMID 37759824)
- Resveratrol inhibits the reaction [[[sodium arsenate results in increased abundance of Arsenic] which affects amino acid metabolic process] which results in decreased abundance of Methionine], in Plasma (PMID 37759824)
- Resveratrol inhibits the reaction [[[sodium arsenate results in increased abundance of Arsenic] which affects amino acid metabolic process] which results in decreased abundance of methionine sulfoxide], in Plasma (PMID 37759824)
- Resveratrol inhibits the reaction [[[sodium arsenate results in increased abundance of Arsenic] which affects amino acid metabolic process] which results in decreased abundance of Taurine], in Plasma (PMID 37759824)
- Resveratrol inhibits the reaction [[[sodium arsenate results in increased abundance of Arsenic] which affects amino acid metabolic process] which results in decreased abundance of Threonine], in Plasma (PMID 37759824)
- [sodium arsenate results in increased abundance of Arsenic] which affects amino acid metabolic process, in Plasma (PMID 37759824)
- [sodium arsenate results in increased abundance of Arsenic] which affects amino acid metabolic process, in Serum (PMID 37759824)
- [[sodium arsenate results in increased abundance of Arsenic] which affects amino acid metabolic process] which affects the abundance of Arginine, in Serum (PMID 37759824)
- [[sodium arsenate results in increased abundance of Arsenic] which affects amino acid metabolic process] which affects the abundance of dimethylarginine, in Serum (PMID 37759824)
- [[sodium arsenate results in increased abundance of Arsenic] which affects amino acid metabolic process] which affects the abundance of Isoleucine, in Serum (PMID 37759824)
- [[sodium arsenate results in increased abundance of Arsenic] which affects amino acid metabolic process] which affects the abundance of Threonine, in Serum (PMID 37759824)
- [[sodium arsenate results in increased abundance of Arsenic] which affects amino acid metabolic process] which affects the abundance of Valine, in Serum (PMID 37759824)
- [[sodium arsenate results in increased abundance of Arsenic] which affects amino acid metabolic process] which results in decreased abundance of Arginine, in Plasma (PMID 37759824)
- [[sodium arsenate results in increased abundance of Arsenic] which affects amino acid metabolic process] which results in decreased abundance of Glycine, in Plasma (PMID 37759824)
- [[sodium arsenate results in increased abundance of Arsenic] which affects amino acid metabolic process] which results in decreased abundance of Isoleucine, in Plasma (PMID 37759824)
- [[sodium arsenate results in increased abundance of Arsenic] which affects amino acid metabolic process] which results in decreased abundance of Leucine, in Plasma (PMID 37759824)
- [[sodium arsenate results in increased abundance of Arsenic] which affects amino acid metabolic process] which results in decreased abundance of Lysine, in Plasma (PMID 37759824)
- [[sodium arsenate results in increased abundance of Arsenic] which affects amino acid metabolic process] which results in decreased abundance of Methionine, in Plasma (PMID 37759824)
- [[sodium arsenate results in increased abundance of Arsenic] which affects amino acid metabolic process] which results in decreased abundance of methionine sulfoxide, in Plasma (PMID 37759824)
- [[sodium arsenate results in increased abundance of Arsenic] which affects amino acid metabolic process] which results in decreased abundance of Taurine, in Plasma (PMID 37759824)
- [[sodium arsenate results in increased abundance of Arsenic] which affects amino acid metabolic process] which results in decreased abundance of Threonine, in Plasma (PMID 37759824)
- Arsenic results in decreased apoptotic process, in Skin (PMID 38299738)
- Arsenic results in increased apoptotic process, in Thymus Gland, Thymocytes (PMID 27289040)
- Arsenic results in increased apoptotic process, in Hepatocytes, Cells, Cultured (PMID 36117518)
- [[lead chloride results in increased abundance of Lead] co-treated with [sodium arsenite results in increased abundance of Arsenic]] results in increased apoptotic process, in Hippocampus, Neurons, Cell Line (PMID 32179164)
- [methylmercuric chloride co-treated with [sodium arsenite results in increased abundance of Arsenic]] results in increased apoptotic process, in Hippocampus, Neurons, Cell Line (PMID 32179164)
- [sodium arsenite results in increased abundance of Arsenic] promotes the reaction [[Sodium Fluoride results in increased abundance of Fluorides] which results in increased apoptotic process], in Leydig Cells, Cell Line (PMID 35714946)
- [sodium arsenite results in increased abundance of Arsenic] promotes the reaction [[Sodium Fluoride results in increased abundance of Fluorides] which results in increased apoptotic process], in Sertoli Cells, Cell Line (PMID 35714946)
- [sodium arsenite results in increased abundance of Arsenic] which results in increased apoptotic process, in Leydig Cells, Cell Line (PMID 35714946)
- [sodium arsenite results in increased abundance of Arsenic] which results in increased apoptotic process, in Sertoli Cells, Cell Line (PMID 35714946)
- [Sodium Fluoride results in increased abundance of Fluorides] promotes the reaction [[sodium arsenite results in increased abundance of Arsenic] which results in increased apoptotic process], in Leydig Cells, Cell Line (PMID 35714946)
- U 0126 inhibits the reaction [Arsenic results in decreased apoptotic process], in Skin (PMID 38299738)
- Arsenic results in increased autolysosome, in Liver (PMID 38734222)
- Arsenic results in increased autophagosome, in Liver (PMID 38734222)
- [sodium arsenite results in increased abundance of Arsenic] which results in decreased behavioral response to pain, in Foot (PMID 33739591)
- Arsenic affects bile acid metabolic process, in Feces (PMID 39317010)
- [Arsenic affects bile acid metabolic process] which results in increased abundance of Bile Acids and Salts, in Feces (PMID 39317010)
- [Arsenic affects bile acid metabolic process] which results in increased abundance of Chenodeoxycholic Acid, in Feces (PMID 39317010)
- [Arsenic affects bile acid metabolic process] which results in increased abundance of Cholic Acid, in Feces (PMID 39317010)
- [Arsenic affects bile acid metabolic process] which results in increased abundance of Deoxycholic Acid, in Feces (PMID 39317010)
- [Arsenic affects bile acid metabolic process] which results in increased abundance of glycoursodeoxycholic acid, in Feces (PMID 39317010)
- [Arsenic affects bile acid metabolic process] which results in increased abundance of Lithocholic Acid, in Feces (PMID 39317010)
- [Arsenic affects bile acid metabolic process] which results in increased abundance of Taurochenodeoxycholic Acid, in Feces (PMID 39317010)
- [Arsenic affects bile acid metabolic process] which results in increased abundance of ursodoxicoltaurine, in Feces (PMID 39317010)
- [Cadmium co-treated with Arsenic co-treated with Mercury co-treated with Diclofenac co-treated with flumequine] affects bile acid metabolic process, in Plasma (PMID 38945390)
- [Cadmium co-treated with Arsenic co-treated with Mercury co-treated with Diclofenac co-treated with flumequine] affects bile acid metabolic process, in Liver (PMID 38945390)
- [[Cadmium co-treated with Arsenic co-treated with Mercury co-treated with Diclofenac co-treated with flumequine] affects bile acid metabolic process] which results in decreased abundance of Bile Acids and Salts, in Plasma (PMID 38945390)
- [[Cadmium co-treated with Arsenic co-treated with Mercury co-treated with Diclofenac co-treated with flumequine] affects bile acid metabolic process] which results in increased abundance of Bile Acids and Salts, in Liver (PMID 38945390)
- Sodium Selenite inhibits the reaction [[[Cadmium co-treated with Arsenic co-treated with Mercury co-treated with Diclofenac co-treated with flumequine] affects bile acid metabolic process] which results in decreased abundance of Bile Acids and Salts], in Plasma (PMID 38945390)
- Sodium Selenite inhibits the reaction [[[Cadmium co-treated with Arsenic co-treated with Mercury co-treated with Diclofenac co-treated with flumequine] affects bile acid metabolic process] which results in increased abundance of Bile Acids and Salts], in Liver (PMID 38945390)
- Arsenic results in decreased bilirubin transport, in Serum (PMID 36720308)
- NFE2L2 protein affects the reaction [Arsenic results in decreased bilirubin transport], in Serum (PMID 36720308)
- Arsenic affects biological process involved in symbiotic interaction, in Intestines (PMID 31309260)
- [Arsenic affects biological process involved in symbiotic interaction] which affects metabolic process, in Intestines (PMID 31309260)
- Arsenic results in decreased blastocyst formation, in Blastocyst (PMID 9820195)
- [HSPA1A protein co-treated with HSPA1B protein] inhibits the reaction [Arsenic results in decreased blastocyst formation], in Blastocyst (PMID 9820195)
- Arsenic results in increased bleb assembly, in Hepatocytes, Cells, Cultured, Cell Membrane (PMID 36117518)
- Arsenic affects carbohydrate metabolic process, in Serum (PMID 37888683)
- [Arsenic affects carbohydrate metabolic process] which results in decreased abundance of glucose-1-phosphate, in Serum (PMID 37888683)
- GW 4064 inhibits the reaction [[Arsenic affects carbohydrate metabolic process] which results in decreased abundance of glucose-1-phosphate], in Serum (PMID 37888683)
- Arsenic affects carboxylic acid metabolic process, in Serum (PMID 37888683)
- [Arsenic affects carboxylic acid metabolic process] which results in increased abundance of 3-(indol-3-yl)propionic acid, in Serum (PMID 37888683)
- [Arsenic affects carboxylic acid metabolic process] which results in increased abundance of hippuric acid, in Serum (PMID 37888683)
- GW 4064 affects the reaction [[Arsenic affects carboxylic acid metabolic process] which results in increased abundance of hippuric acid], in Serum (PMID 37888683)
- GW 4064 inhibits the reaction [[Arsenic affects carboxylic acid metabolic process] which results in increased abundance of 3-(indol-3-yl)propionic acid], in Serum (PMID 37888683)
- ferulic acid inhibits the reaction [[sodium arsenite results in increased abundance of Arsenic] which results in decreased catalase activity], in Colon (PMID 38881217)
- ferulic acid inhibits the reaction [[[sodium arsenite results in increased abundance of Arsenic] which results in decreased catalase activity] which results in decreased activity of CAT protein], in Colon (PMID 38881217)
- ferulic acid inhibits the reaction [[[sodium arsenite results in increased abundance of Arsenic] which results in increased detection of oxidative stress] which results in decreased catalase activity], in Colon (PMID 38881217)
- ferulic acid inhibits the reaction [[[[sodium arsenite results in increased abundance of Arsenic] which results in increased detection of oxidative stress] which results in decreased catalase activity] which results in decreased activity of CAT protein], in Colon (PMID 38881217)
- [sodium arsenite results in increased abundance of Arsenic] which results in decreased catalase activity, in Colon (PMID 38881217)
- [[sodium arsenite results in increased abundance of Arsenic] which results in decreased catalase activity] which results in decreased activity of CAT protein, in Colon (PMID 38881217)
- [[sodium arsenite results in increased abundance of Arsenic] which results in increased detection of oxidative stress] which results in decreased catalase activity, in Colon (PMID 38881217)
- [[[sodium arsenite results in increased abundance of Arsenic] which results in increased detection of oxidative stress] which results in decreased catalase activity] which results in decreased activity of CAT protein, in Colon (PMID 38881217)
- Folic Acid inhibits the reaction [[sodium arsenite results in increased abundance of Arsenic] which results in increased cell death], in Cerebellum (PMID 39720976)
- [sodium arsenite results in increased abundance of Arsenic] which results in increased cell death, in Cerebellum (PMID 39720976)
- Arsenic results in increased cell differentiation, in Skin (PMID 38299738)
- [Arsenic results in increased cell differentiation] which results in increased expression of IVL protein, in Skin (PMID 38299738)
- [Tetradecanoylphorbol Acetate co-treated with 9,10-Dimethyl-1,2-benzanthracene] promotes the reaction [[Arsenic results in increased cell differentiation] which results in increased expression of IVL protein], in Skin (PMID 38299738)
- [sodium arsenite results in increased abundance of Arsenic] which results in increased cell growth, in Adipose Tissue, White, Adipocytes (PMID 32045263)
- Arsenic results in decreased cell migration, in Bone Marrow, Dendritic Cells (PMID 25559853)
- [[lead acetate results in increased abundance of Lead] co-treated with [sodium arsenite results in increased abundance of Arsenic]] results in decreased cell migration, in Sertoli Cells, Cell Line, Transformed (PMID 38157908)
- [sodium arsenite results in increased abundance of Arsenic] which results in decreased cell migration, in Sertoli Cells, Cell Line, Transformed (PMID 38157908)
- Arsenic promotes the reaction [Diethylnitrosamine results in increased cell population proliferation], in Liver (PMID 35523338)
- Arsenic promotes the reaction [[[Tetradecanoylphorbol Acetate co-treated with 9,10-Dimethyl-1,2-benzanthracene] results in increased cell population proliferation] which results in increased expression of PCNA protein], in Skin (PMID 38299738)
- Arsenic results in decreased cell population proliferation, in Thymus Gland, Lymphocytes (PMID 27289040)
- Arsenic results in increased cell population proliferation, in Epidermis, Keratinocytes (PMID 23942117)
- Arsenic results in increased cell population proliferation, in Skin (PMID 38299738)
- [Arsenic results in increased cell population proliferation] which results in increased expression of PCNA protein, in Skin (PMID 38299738)
- NFE2L2 protein affects the reaction [Arsenic promotes the reaction [Diethylnitrosamine results in increased cell population proliferation]], in Liver (PMID 35523338)
- [sodium arsenite results in increased abundance of Arsenic] promotes the reaction [[[Sodium Fluoride results in increased abundance of Fluorides] which results in decreased DNA replication] which results in decreased cell population proliferation], in Leydig Cells, Cell Line (PMID 35714946)
- [sodium arsenite results in increased abundance of Arsenic] promotes the reaction [[[Sodium Fluoride results in increased abundance of Fluorides] which results in decreased DNA replication] which results in decreased cell population proliferation], in Sertoli Cells, Cell Line (PMID 35714946)
- [sodium arsenite results in increased abundance of Arsenic] which results in decreased cell population proliferation, in Intestinal Mucosa, Stromal Cells (PMID 35378173)
- [[sodium arsenite results in increased abundance of Arsenic] which results in decreased DNA replication] which results in decreased cell population proliferation, in Leydig Cells, Cell Line (PMID 35714946)
- [[sodium arsenite results in increased abundance of Arsenic] which results in decreased DNA replication] which results in decreased cell population proliferation, in Sertoli Cells, Cell Line (PMID 35714946)
- [Sodium Fluoride results in increased abundance of Fluorides] promotes the reaction [[[sodium arsenite results in increased abundance of Arsenic] which results in decreased DNA replication] which results in decreased cell population proliferation], in Leydig Cells, Cell Line (PMID 35714946)
- [Sodium Fluoride results in increased abundance of Fluorides] promotes the reaction [[[sodium arsenite results in increased abundance of Arsenic] which results in decreased DNA replication] which results in decreased cell population proliferation], in Sertoli Cells, Cell Line (PMID 35714946)
- U 0126 inhibits the reaction [Arsenic results in increased cell population proliferation], in Skin (PMID 38299738)
- Arsenic affects cell redox homeostasis, in Intestine, Large (PMID 31309260)
- [Arsenic affects cell redox homeostasis] which results in increased abundance of 2',7'-dichlorofluorescein, in Intestine, Large (PMID 31309260)
- [Arsenic affects cell redox homeostasis] which results in increased oxidation of 2,7-dihydrodichlorofluorescein diacetate, in Intestine, Large (PMID 31309260)
- Arsenic results in increased cellular metabolic process, in Skin (PMID 38299738)
- [sodium arsenite results in increased abundance of Arsenic] inhibits the reaction [Lipopolysaccharides results in increased cellular metabolic process], in Bone Marrow, Dendritic Cells, Cells, Cultured (PMID 33049506)
- [sodium arsenite results in increased abundance of Arsenic] promotes the reaction [[Sodium Fluoride results in increased abundance of Fluorides] which results in decreased cellular metabolic process], in Leydig Cells, Cell Line (PMID 35714946)
- [sodium arsenite results in increased abundance of Arsenic] promotes the reaction [[Sodium Fluoride results in increased abundance of Fluorides] which results in decreased cellular metabolic process], in Sertoli Cells, Cell Line (PMID 35714946)
- [sodium arsenite results in increased abundance of Arsenic] which results in decreased cellular metabolic process, in Leydig Cells, Cell Line (PMID 35714946)
- [sodium arsenite results in increased abundance of Arsenic] which results in decreased cellular metabolic process, in Sertoli Cells, Cell Line (PMID 35714946)
- [sodium arsenite results in increased abundance of Arsenic] which results in decreased cellular metabolic process, in Sertoli Cells, Cell Line, Transformed (PMID 38157908)
- [Sodium Fluoride results in increased abundance of Fluorides] promotes the reaction [[sodium arsenite results in increased abundance of Arsenic] which results in decreased cellular metabolic process], in Leydig Cells, Cell Line (PMID 35714946)
- [Sodium Fluoride results in increased abundance of Fluorides] promotes the reaction [[sodium arsenite results in increased abundance of Arsenic] which results in decreased cellular metabolic process], in Sertoli Cells, Cell Line (PMID 35714946)
- biochanin A promotes the reaction [[Potassium Dichromate affects cellular response to arsenic-containing substance] which results in decreased uptake of Arsenic], in Brain (PMID 35547012)
- [coenzyme Q10 co-treated with biochanin A co-treated with Phloretin] promotes the reaction [[Potassium Dichromate affects cellular response to arsenic-containing substance] which results in decreased uptake of Arsenic], in Brain (PMID 35547012)
- coenzyme Q10 promotes the reaction [[Potassium Dichromate affects cellular response to arsenic-containing substance] which results in decreased uptake of Arsenic], in Brain (PMID 35547012)
- Phloretin promotes the reaction [[Potassium Dichromate affects cellular response to arsenic-containing substance] which results in decreased uptake of Arsenic], in Brain (PMID 35547012)
- [Potassium Dichromate affects cellular response to arsenic-containing substance] which results in decreased uptake of Arsenic, in Brain (PMID 35547012)
- [sodium arsenate results in increased abundance of Arsenic] which affects cellular response to arsenic-containing substance, in Serum (PMID 37759824)
- [[sodium arsenate results in increased abundance of Arsenic] which affects cellular response to arsenic-containing substance] which affects the abundance of arsenic acid, in Serum (PMID 37759824)
- [[sodium arsenate results in increased abundance of Arsenic] which affects cellular response to arsenic-containing substance] which affects the abundance of arsenite, in Serum (PMID 37759824)
- [[sodium arsenate results in increased abundance of Arsenic] which affects cellular response to arsenic-containing substance] which affects the abundance of dimethylarsinous acid, in Serum (PMID 37759824)
- [[sodium arsenate results in increased abundance of Arsenic] which affects cellular response to arsenic-containing substance] which affects the abundance of monomethylarsonic acid, in Serum (PMID 37759824)
- [[Methionine results in increased cellular response to arsenite(3-)] which results in increased methylation of Arsenites] which results in decreased abundance of Arsenic, in Liver (PMID 21560223)
- [[Methionine results in increased cellular response to arsenite(3-)] which results in increased methylation of Arsenites] which results in decreased abundance of Arsenic, in Blood (PMID 21560223)
- biochanin A inhibits the reaction [[sodium arsenite results in increased abundance of Arsenic] which results in increased cellular response to DNA damage stimulus], in Blood (PMID 33410021)
- epigallocatechin gallate inhibits the reaction [[sodium arsenite results in increased abundance of Arsenic] which results in increased cellular response to DNA damage stimulus], in Liver (PMID 31350662)
- epigallocatechin gallate inhibits the reaction [[sodium arsenite results in increased abundance of Arsenic] which results in increased cellular response to DNA damage stimulus], in Kidney (PMID 31350662)
- epigallocatechin gallate inhibits the reaction [[sodium arsenite results in increased abundance of Arsenic] which results in increased cellular response to DNA damage stimulus], in Lymphocytes (PMID 31350662)
- Phloretin inhibits the reaction [[sodium arsenite results in increased abundance of Arsenic] which results in increased cellular response to DNA damage stimulus], in Blood (PMID 33410021)
- [sodium arsenite results in increased abundance of Arsenic] which results in increased cellular response to DNA damage stimulus, in Blood (PMID 33410021)
- [sodium arsenite results in increased abundance of Arsenic] which results in increased cellular response to DNA damage stimulus, in Liver (PMID 31350662)
- [sodium arsenite results in increased abundance of Arsenic] which results in increased cellular response to DNA damage stimulus, in Kidney (PMID 31350662)
- [sodium arsenite results in increased abundance of Arsenic] which results in increased cellular response to DNA damage stimulus, in Lymphocytes (PMID 31350662)
- [Arsenic co-treated with Cadmium co-treated with Lead] affects cellular response to gamma radiation, in 3T3 Cells (PMID 31769258)
- [[Arsenic co-treated with Cadmium co-treated with Lead] affects cellular response to gamma radiation] which affects DNA repair, in 3T3 Cells (PMID 31769258)
- Arsenic affects cholesterol metabolic process, in Liver (PMID 39317010)
- [Arsenic affects cholesterol metabolic process] which results in decreased abundance of Cholesterol, HDL, in Liver (PMID 39317010)
- [Arsenic affects cholesterol metabolic process] which results in increased abundance of Cholesterol, in Liver (PMID 39317010)
- [Cadmium co-treated with Arsenic co-treated with Mercury co-treated with Diclofenac co-treated with flumequine] affects cholesterol metabolic process, in Liver (PMID 38945390)
- [[Cadmium co-treated with Arsenic co-treated with Mercury co-treated with Diclofenac co-treated with flumequine] affects cholesterol metabolic process] which results in increased abundance of Cholesterol, in Liver (PMID 38945390)
- [sodium arsenite results in increased abundance of Arsenic] which results in decreased cold-induced thermogenesis, in Body Regions (PMID 32045263)
- [sodium arsenite results in increased abundance of Arsenic] promotes the reaction [Dietary Fats results in increased collagen biosynthetic process], in Kidney (PMID 31238026)
- [[sodium arsenite results in increased abundance of Arsenic] which co-treated with Dietary Fats] results in increased collagen biosynthetic process, in Kidney (PMID 31238026)
- [sodium arsenite results in increased abundance of Arsenic] which results in increased collagen biosynthetic process, in Kidney (PMID 31238026)
- [Arsenic co-treated with Fluorides] results in decreased collagen fibril organization, in Liver (PMID 38676876)
- [Cadmium co-treated with Arsenic co-treated with Mercury co-treated with Diclofenac co-treated with flumequine] affects creatinine metabolic process, in Plasma (PMID 38945390)
- [[Cadmium co-treated with Arsenic co-treated with Mercury co-treated with Diclofenac co-treated with flumequine] affects creatinine metabolic process] which results in increased abundance of Creatinine, in Plasma (PMID 38945390)
- [sodium arsenite results in increased abundance of Arsenic] which affects creatinine metabolic process, in Serum (PMID 37879473)
